Curated chemical-gene interactions, Comparative Toxicogenomics Database
Organism: Homo sapiens

Effects on cell and tissue processes:
- [4'-methoxy-1-naphthylfenoterol affects branched-chain amino acid metabolic process] which results in increased abundance of the compound, in Pancreas, Cell Line, Tumor (PMID 28741686)

Compound: Amino Acids, Branched-Chain (MeSH D000597)
